cd40lg (ZFIN:ZDB-GENE-100727-1)
GO-CAM causal activity model. Organism: Danio rerio.

Annotated activities:
- cd40lg has CD40 receptor binding [direct assay: PMID 19494299]
- cd40lg acts causally upstream of or within positive regulation of immunoglobulin production [direct assay: PMID 19494299]
Other statements:
- cd40lg (located in external side of plasma membrane) [direct assay: PMID 19494299]